A KEGG reference pathway (all organisms)

## Interactions and regulation
- Key: -> activation, -| inhibition, => induced expression, =| repressed expression, --- binding, -+- dissociation, ..> indirect effect, -/- lost interaction, ... state change.
- [Protein]-N(epsilon)-(carboxymethyl)lysine/[Protein]-N(epsilon)-(carboxyethyl)lysine/[Protein]-pyrraline -> OLR1; AGER
- AGER -> Hydrogen peroxide/Superoxide (indirect effect)
- AGER -> the complex of RAC1 + NOX1/CYBB + CYBA + NCF1 + NCF2 + NCF4 (indirect effect)
- the complex of RAC1 + NOX1/CYBB + CYBA + NCF1 + NCF2 + NCF4 -> Hydrogen peroxide/Superoxide
- Hydrogen peroxide/Superoxide -> SRC (indirect effect)
- SRC -> RAC1; CDC42; HRAS/KRAS/NRAS
- SRC -> JAK2 (indirect effect)
- JAK2 -> STAT3 (phosphorylation)
- HRAS/KRAS/NRAS -> ERK; P38
- P38 -> NFKB1/RELA (indirect effect)
- NFKB1/RELA =| NOS3; BCL2
- NFKB1/RELA -> SELE; SELP; ICAM1; VCAM1; CCL2; IL8; MMP1/MMP3/MMP9; TNFRSF6; IL1B; IL6; TNF
- ERK -> NFKB1/RELA (indirect effect)
- CDC42 -> MAP2K4/MAP2K7; MAP2K3/MAP2K6
- MAP2K3/MAP2K6 -> P38 (phosphorylation)
- MAP2K4/MAP2K7 -> JNK (phosphorylation)
- JNK -> FOS/JUN (phosphorylation)
- FOS/JUN => CCL2; ICAM1; IL8
- RAC1 -> MAP2K4/MAP2K7; MAP2K3/MAP2K6
- OLR1 -> ROCK2
- OLR1 --- ARHGEF1
- OLR1 -> JNK; PRKCA; the complex of RAC1 + NOX1/CYBB + CYBA + NCF1 + NCF2 + NCF4 (indirect effect)
- ARHGEF1 -> MMP1; RHOA
- MMP1 -> RHOA
- RHOA -> ROCK2
- ROCK2 -| NOS3 (phosphorylation)
- PRKCA -> POU2F (indirect effect)
- POU2F => OLR1; TNFRSF5; TNFSF5
- POU2F =| CYP1A1 group (CYP1A1, CYP2A6, CYP2B6, CYP2C8, CYP2C9, CYP2J)
- JNK -| SOD2 (indirect effect)
- PIK3CA_B_D/PIK3R1_2_3 -> Phosphatidylinositol-3,4,5-trisphosphate
- Phosphatidylinositol-3,4,5-trisphosphate -> AKT
- AKT -> BCL2L1; BCL2
- AKT -> NOS3 (phosphorylation)
- AKT -| BAX; BAD (phosphorylation)
- groEL group (groEL, HSPA1_6_8, HSPA2, HSPA4, HSP90A, HSP90B) -> TLR2
- TLR2 -> the complex of MYD88 + TIRAP
- NCF1 -> Hydrogen peroxide/Superoxide (indirect effect)
- LBP --- CD14
- CD14 -> TLR4
- TLR4 -> the complex of MYD88 + TIRAP; TIRP
- TIRP -> TRIF
- TRIF -> the complex of TRAF3 + MIB
- the complex of TRAF3 + MIB -> TANK
- TANK -> the complex of TBK1 + IKBKE
- the complex of TBK1 + IKBKE -> IRF7; IRF3 (phosphorylation)
- IRF7 => IFNA/IFNB
- IRF3 => IFNA/IFNB
- LY96 --- TLR4
- MYD88 -> the complex of IRAK1 + TRAF6 + IRAK4
- TRAF6 -> the complex of MAP3K7 + MAP3K7IP1 + MAP3K7IP2
- MAP3K7 -> IKBKA/IKBKB/IKBKG; MAP2K3/MAP2K6; MAP2K4/MAP2K7 (phosphorylation)
- IKBKA/IKBKB/IKBKG phosphorylates NFKBIA
- NFKB1/RELA => SELE; SELP; ICAM1; VCAM1; CCL2; IL8; MMP1/MMP3/MMP9; TNFRSF6; IL1B; IL6; TNF
- CD36 --- LYN
- LYN -> PTK2; VAV
- VAV -> RAC1
- RAC1 -> the complex of NOX1/CYBB + CYBA + NCF1 + NCF2 + NCF4
- the complex of NR1C3 + RXRA/RXRB/RXRG => CD36; NR1C3
- TLR2/TLR4/TLR6 -> the complex of MYD88 + TIRAP
- TLR2/TLR4/TLR6 -> ERK (indirect effect)
- ERK -> RAP1A/RAP1B (indirect effect)
- RAP1A/RAP1B -> RAC1
- OLR1 -> the complex of NOX1/CYBB + CYBA + NCF1 + NCF2 + NCF4 (indirect effect)
- CYBA -> Hydrogen peroxide/Superoxide
- Hydrogen peroxide/Superoxide -> NFKB1/RELA (indirect effect)
- NFKB1/RELA => CCL5; CCL3; CXCL1_2_3; IL12A/IL12B; NLRP3; IL18; OLR1
- MYD88 -> the complex of IRAK1 + TRAF6 + IRAK4
- Calcium cation -> CAMK2
- CAMK2 -> Hydrogen peroxide (indirect effect)
- TRAF6 -> the complex of MAP3K7 + MAP3K7IP1 + MAP3K7IP2
- the complex of MAP3K7 + MAP3K7IP1 + MAP3K7IP2 -> IKBKA/IKBKB/IKBKG (phosphorylation)
- NFKBIA -+- NFKB1/RELA
- HSPA5 -| ATF6A; EIF2AK3; ERN1
- ERN1 -> TRAF2
- TRAF2 -> MAP3K7; MAP3K5; XBP1
- MAP3K5 -> JNK (phosphorylation)
- MAP3K7 -> NFKB1/RELA (indirect effect)
- EIF2AK3 -> EIF2S1
- EIF2S1 -> ATF4
- ATF4 => DDIT3
- DDIT3 => ERO1L
- ERO1L -> ITPR1 (indirect effect)
- NLRP3 --- PYCARD
- PYCARD --- CASP1
- CASP1 -> CASP1
- CASP1 -> IL1B; IL18
- TNFSF10 -> TNFRSF10A_B
- TNFRSF10A_B -> CASP8 (indirect effect)
- CASP8 -> BID; CASP6; CASP3; CASP7
- VLDLR -> PIK3CA_B_D/PIK3R1_2_3
- Phosphatidylinositol-3,4,5-trisphosphate -> PDPK1; PLCB/PLCG1
- PLCB/PLCG1 -> D-myo-Inositol 1,4,5-trisphosphate
- D-myo-Inositol 1,4,5-trisphosphate -| Calcium cation (indirect effect)
- Calcium cation --- CALM
- CALM -> PPP3C/PPP3R
- PPP3C/PPP3R -> NFATC1/NFATC2/NFATC3 (dephosphorylation)
- PDPK1 -> AKT
- AKT -| GSK3B (phosphorylation)
- GSK3B -| NFATC1/NFATC2/NFATC3 (phosphorylation)
- TNF -> TNFRSF1A
- TNFRSF1A -> CASP8 (indirect effect)
- TNFSF6 -> TNFRSF6
- TNFRSF6 -> CASP8 (indirect effect)
- OLR1 -| BCL2 (indirect effect)
- OLR1 => BAX (indirect effect)
- BCL2 -| BAX
- CYC -> CASP9
- CYC --- APAF1
- CASP9 -> CASP6; CASP3; CASP7

## Orthologs on the map
- phosphatidylinositol-4,5-bisphosphate 3-kinase catalytic subunit alpha/beta/delta (PIK3CA_B_D, K00922) [EC 2.7.1.153]: human PIK3CA, PIK3CB, PIK3CD, PIK3CG
- phosphatidylinositol phospholipase C, gamma-1 (PLCG1, K01116) [EC 3.1.4.11]: human PLCG1
- caspase 1 (CASP1, K01370) [EC 3.4.22.36]: human CASP1
- matrix metalloproteinase-1 (interstitial collagenase) (MMP1, K01388) [EC 3.4.24.7]: human MMP1
- matrix metalloproteinase-3 (stromelysin 1, progelatinase) (MMP3, K01394) [EC 3.4.24.17]: human MMP3
- matrix metalloproteinase-9 (gelatinase B) (MMP9, K01403) [EC 3.4.24.35]: human MMP9
- apoptotic protease-activating factor (APAF1, K02084): human APAF1
- Bcl-2-antagonist of cell death (BAD, K02158): human BAD
- apoptosis regulator BAX (BAX, K02159): human BAX
- apoptosis regulator Bcl-2 (BCL2, K02161): human BCL2
- calmodulin (CALM, K02183): human CALML6, CALML5, CALM1, CALM2, CALM3, CALML3, CALML4; budding yeast CMD1
- caspase 3 (CASP3, K02187) [EC 3.4.22.56]: human CASP3
- nuclear factor NF-kappa-B p105 subunit (NFKB1, K02580): human NFKB1
- phosphoinositide-3-kinase regulatory subunit alpha/beta/delta (PIK3R1_2_3, K02649): human P3R3URF-PIK3R3, PIK3R5, PIK3R1, PIK3R2, PIK3R3
- classical protein kinase C alpha type (PRKCA, K02677) [EC 2.7.11.13]: human PRKCA, PRKCB, PRKCG; budding yeast PKC1
- GTPase HRas (HRAS, K02833): human HRAS
- glycogen synthase kinase 3 beta (GSK3B, K03083) [EC 2.7.11.26]: human GSK3B
- tumor necrosis factor superfamily, member 2 (TNF, TNFA, K03156): human TNF
- tumor necrosis factor receptor superfamily member 1A (TNFRSF1A, TNFR1, K03158): human TNFRSF1A
- tumor necrosis factor receptor superfamily member 5 (TNFRSF5, CD40, K03160): human CD40
- tumor necrosis factor ligand superfamily member 5 (TNFSF5, CD40L, K03161): human CD40LG
- TNF receptor-associated factor 2 (TRAF2, K03173) [EC 2.3.2.27]: human TRAF2
- TNF receptor-associated factor 3 (TRAF3, K03174): human TRAF3
- TNF receptor-associated factor 6 (TRAF6, K03175) [EC 2.3.2.27]: human TRAF6
- translation initiation factor 2 subunit 1 (EIF2S1, K03237): human EIF2S1; budding yeast SUI2
- heat shock 70kDa protein 1/6/8 (HSPA1_6_8, K03283): human HSPA1A, HSPA1B, HSPA1L, HSPA2, HSPA6, HSPA8; budding yeast SSA1, SSA3, SSB1, SSA4, SSA2, SSB2
- chaperonin GroEL (groEL, HSPD1, K04077) [EC 5.6.1.7]: human HSPD1; budding yeast TCM62, HSP60; E. coli groL
- molecular chaperone HtpG (HSP90A, htpG, K04079): human HSP90AA1, HSP90AB1; budding yeast HSC82, HSP82; E. coli htpG
- serine/threonine-protein phosphatase 2B catalytic subunit (PPP3C, CNA, K04348) [EC 3.1.3.16]: human PPP3CA, PPP3CB, PPP3CC; budding yeast CNA1, CMP2
- Ras-related protein Rap-1A (RAP1A, K04353): human RAP1A
- mitogen-activated protein kinase 1/3 (ERK, MAPK1_3, K04371) [EC 2.7.11.24]: human MAPK1, MAPK3; budding yeast FUS3, KSS1
- cyclic AMP-dependent transcription factor ATF-4 (ATF4, CREB2, K04374): human ATF4
- proto-oncogene protein c-fos (FOS, K04379): human FOS
- tumor necrosis factor ligand superfamily member 6 (TNFSF6, FASL, K04389): human FASLG
- tumor necrosis factor receptor superfamily member 6 (TNFRSF6, FAS, K04390): human FAS
- monocyte differentiation antigen CD14 (CD14, K04391): human CD14
- Ras-related C3 botulinum toxin substrate 1 (RAC1, K04392): human RAC1
- cell division control protein 42 (CDC42, K04393): human CDC42; budding yeast CDC42
- caspase 6 (CASP6, K04396) [EC 3.4.22.59]: human CASP6
- caspase 7 (CASP7, K04397) [EC 3.4.22.60]: human CASP7
- caspase 8 (CASP8, K04398) [EC 3.4.22.61]: human CASP8
- caspase 9 (CASP9, K04399) [EC 3.4.22.62]: human CASP9
- TAK1-binding protein 1 (MAP3K7IP1, TAB1, K04403): human TAB1
- TAK1-binding protein 2 (MAP3K7IP2, TAB2, K04404): human TAB2
- mitogen-activated protein kinase kinase kinase 5 (MAP3K5, ASK1, K04426) [EC 2.7.11.25]: human MAP3K5
- mitogen-activated protein kinase kinase kinase 7 (MAP3K7, TAK1, K04427) [EC 2.7.11.25]: human MAP3K7
- mitogen-activated protein kinase kinase 4 (MAP2K4, MKK4, K04430) [EC 2.7.12.2]: human MAP2K4
- mitogen-activated protein kinase kinase 7 (MAP2K7, MKK7, K04431) [EC 2.7.12.2]: human MAP2K7
- mitogen-activated protein kinase kinase 3 (MAP2K3, MKK3, K04432) [EC 2.7.12.2]: human MAP2K3
- mitogen-activated protein kinase kinase 6 (MAP2K6, MKK6, K04433) [EC 2.7.12.2]: human MAP2K6
- mitogen-activated protein kinase 8/9/10 (c-Jun N-terminal kinase) (JNK, K04440) [EC 2.7.11.24]: human MAPK8, MAPK9, MAPK10
- p38 MAP kinase (P38, K04441) [EC 2.7.11.24]: human MAPK14, MAPK11, MAPK13, MAPK12; budding yeast HOG1
- nuclear factor of activated T-cells, cytoplasmic 1 (NFATC1, NFAT2, K04446): human NFAT5, NFATC1, NFATC2, NFATC3, NFATC4
- Janus kinase 2 (JAK2, K04447) [EC 2.7.10.2]: human JAK2
- transcription factor AP-1 (JUN, K04448): human JUN
- tumor protein p53 (TP53, P53, K04451): human TP53
- DNA damage-inducible transcript 3 (DDIT3, CHOP, K04452): human DDIT3
- RAC serine/threonine-protein kinase (AKT, K04456) [EC 2.7.11.1]: human AKT3, AKT1, AKT2
- inhibitor of nuclear factor kappa-B kinase subunit alpha (IKBKA, IKKA, K04467) [EC 2.7.11.10]: human CHUK
- Ras homolog gene family, member A (RHOA, K04513): human RHOA; budding yeast RHO1
- calcium/calmodulin-dependent protein kinase (CaM kinase) II (CAMK2, K04515) [EC 2.7.11.17]: human CAMK2A, CAMK2B, CAMK2D, CAMK2G
- interleukin 1 beta (IL1B, K04519): human IL1B
- superoxide dismutase, Fe-Mn family (SOD2, K04564) [EC 1.15.1.1]: human SOD2; budding yeast MRP1, SOD2, RSM26; E. coli sodB, sodA
- Bcl-2-like 1 (apoptosis regulator Bcl-X) (BCL2L1, bcl-xL, K04570): human BCL2L1
- signal transducer and activator of transcription 3 (STAT3, K04692): human STAT3
- tumor necrosis factor ligand superfamily member 10 (TNFSF10, TRAIL, K04721): human TNFSF10
- tumor necrosis factor receptor superfamily member 10A/B (TNFRSF10A_B, TRAILR1_2, K04722): human TNFRSF10D, TNFRSF10C, TNFRSF10B, TNFRSF10A
- BH3 interacting domain death agonist (BID, K04726): human BID
- myeloid differentiation primary response protein MyD88 (MYD88, K04729): human MYD88
- interleukin-1 receptor-associated kinase 1 (IRAK1, K04730) [EC 2.7.11.1]: human IRAK1
- interleukin-1 receptor-associated kinase 4 (IRAK4, K04733) [EC 2.7.11.1]: human IRAK4
- NF-kappa-B inhibitor alpha (NFKBIA, K04734): human NFKBIA
- transcription factor p65 (RELA, K04735): human RELA
- inositol 1,4,5-triphosphate receptor type 1 (ITPR1, K04958): human ITPR1
- lipopolysaccharide-binding protein (LBP, K05399): human LBP
- lymphocyte antigen 96 (LY96, MD-2, K05400): human LY96
- toll-interleukin 1 receptor (TIR) domain-containing adaptor protein (TIRAP, K05403): human TIRAP
- interleukin 6 (IL6, K05405): human IL6
- interleukin 12A (IL12A, K05406): human IL12A
- C-C motif chemokine 3 (CCL3, K05408): human 101060267, CCL3L3, CCL3, CCL3L1
- TRIF-related adaptor molecule (TIRP, TRAM, K05409): human TICAM2
- TANK-binding kinase 1 (TBK1, K05410) [EC 2.7.11.10]: human TBK1
- interferon regulatory factor 3 (IRF3, K05411): human IRF3
- interferon alpha (IFNA, K05414): human IFNA1, IFNA2, IFNA4, IFNA5, IFNA6, IFNA7, IFNA8, IFNA10, IFNA13, IFNA14, IFNA16, IFNA17, IFNA21
- interferon beta (IFNB, K05415): human IFNB1
- interleukin 12B (IL12B, K05425): human IL12B
- interleukin 18 (IL18, IL1F4, K05482): human IL18
- C-X-C motif chemokine 1/2/3 (CXCL1_2_3, GRO, K05505): human CXCL1, CXCL2, CXCL3
- nuclear factor erythroid 2-related factor 2 (NFE2L2, NRF2, K05638): human NFE2L2
- ATP-binding cassette, subfamily A (ABC1), member 1 (ABCA1, K05641): human ABCA1
- ATP-binding cassette, subfamily G (WHITE), member 1 (ABCG1, K05679): human ABCG1
- tyrosine-protein kinase Src (SRC, K05704) [EC 2.7.10.2]: human SRC
- focal adhesion kinase 1 (PTK2, FAK, K05725) [EC 2.7.10.2]: human PTK2
- guanine nucleotide exchange factor VAV (VAV, K05730): human VAV3, VAV1, VAV2
- toll-like receptor adapter molecule 1 (TRIF, K05842): human TICAM1
- tyrosine-protein kinase Lyn (LYN, K05854) [EC 2.7.10.2]: human LYN
- phosphatidylinositol phospholipase C, beta (PLCB, K05858) [EC 3.1.4.11]: human PLCB1, PLCB2, PLCB3, PLCB4
- CD36 antigen (CD36, K06259): human CD36
- serine/threonine-protein phosphatase 2B regulatory subunit (PPP3R, CNB, K06268): human CHP1, PPP3R1, PPP3R2, CHP2; budding yeast CNB1
- 3-phosphoinositide dependent protein kinase-1 (PDPK1, K06276) [EC 2.7.11.1]: human PDPK1; budding yeast PKH3, PKH1, PKH2
- intercellular adhesion molecule 1 (ICAM1, CD54, K06490): human ICAM1
- selectin, endothelial cell (SELE, CD62E, K06494): human SELE
- selectin, platelet (SELP, CD62P, K06496): human SELP
- vascular cell adhesion molecule 1 (VCAM1, CD106, K06527): human VCAM1
- inhibitor of nuclear factor kappa-B kinase subunit beta (IKBKB, IKKB, K07209) [EC 2.7.11.10]: human IKBKB
- inhibitor of nuclear factor kappa-B kinase subunit gamma (IKBKG, IKKG, K07210): human IKBKG
- inhibitor of nuclear factor kappa-B kinase subunit epsilon (IKBKE, IKKE, K07211) [EC 2.7.11.10]: human IKBKE
- cytochrome P450 family 1 subfamily A1 (CYP1A1, K07408) [EC 1.14.14.1]: human CYP1A1
- cytochrome P450 family 2 subfamily J (CYP2J, K07418) [EC 1.14.14.1, 1.14.14.73, 1.14.14.74, 1.14.14.75]: human CYP2J2
- GTPase KRas (KRAS, KRAS2, K07827): human KRAS; budding yeast RAS2, RAS1
- GTPase NRas (NRAS, K07828): human NRAS
- Ras-related protein Rap-1B (RAP1B, K07836): human RAP1B; budding yeast RSR1
- NADPH oxidase 1 (NOX1, MOX1, K08008): human CYBB, NOX1, NOX3
- cytochrome b-245, alpha polypeptide (CYBA, P22PHOX, K08009): human CYBA
- neutrophil cytosolic factor 2 (NCF2, P67PHOX, K08010): human NCF2
- neutrophil cytosolic factor 1 (NCF1, P47PHOX, K08011): human NCF1
- neutrophil cytosolic factor 4 (NCF4, P40PHOX, K08012): human NCF4
- retinoid X receptor alpha (RXRA, NR2B1, K08524): human RXRA
- retinoid X receptor beta (RXRB, NR2B2, K08525): human RXRB
- retinoid X receptor gamma (RXRG, NR2B3, K08526): human RXRG
- peroxisome proliferator-activated receptor gamma (NR1C3, PPARG, K08530): human PPARG
- cytochrome c (CYC, K08738): human CYCS; budding yeast CYC7, CYC1
- apolipoprotein A-I (APOA1, K08757): human APOA1
- apolipoprotein A-IV (APOA4, K08760): human APOA4
- oxidised low-density lipoprotein receptor 1 (OLR1, K08763): human OLR1
- serine/threonine-protein kinase/endoribonuclease IRE1 (ERN1, K08852) [EC 2.7.11.1, 3.1.26.-]: human ERN1; budding yeast IRE1
- eukaryotic translation initiation factor 2-alpha kinase 3 (EIF2AK3, PERK, K08860) [EC 2.7.11.1]: human EIF2AK3
- X box-binding protein 1 (XBP1, K09027): human XBP1
- cyclic AMP-dependent transcription factor ATF-6 alpha (ATF6A, K09054): human ATF6
- POU domain transcription factor, class 2 (POU2F, OTF, K09364): human POU2F3, POU2F1, POU2F2
- interferon regulatory factor 7 (IRF7, K09447): human IRF7
- heat shock protein 90kDa beta (HSP90B, TRA1, K09487): human HSP90B1
- heat shock 70kDa protein 4 (HSPA4, K09489): human HSPA4
- endoplasmic reticulum chaperone BiP (HSPA5, BIP, K09490) [EC 5.6.1.10]: human HSPA5; budding yeast KAR2
- interleukin 8 (IL8, CXCL8, K10030): human CXCL8
- toll-like receptor 2 (TLR2, CD282, K10159): human TLR2
- toll-like receptor 4 (TLR4, CD284, K10160): human TLR4
- toll-like receptor 6 (TLR6, CD286, K10169): human TLR6
- E3 ubiquitin-protein ligase mind-bomb (MIB, K10645) [EC 2.3.2.27]: human MIB2, MIB1
- ERO1-like protein alpha (ERO1L, K10950) [EC 1.8.4.-]: human ERO1A
- Rho guanine nucleotide exchange factor 1 (ARHGEF1, K12330): human ARHGEF1
- low-density lipoprotein receptor (LDLR, K12473): human LDLR
- C-C motif chemokine 5 (CCL5, K12499): human CCL5
- TRAF family member-associated NF-kappa-B activator (TANK, K12650): human TANK
- apoptosis-associated speck-like protein containing a CARD (PYCARD, ASC, K12799): human PYCARD
- NACHT, LRR and PYD domains-containing protein 3 (NLRP3, PYPAF1, K12800): human NLRP3
- nitric-oxide synthase, endothelial (NOS3, K13242) [EC 1.14.13.39]: human NOS3
- apolipoprotein B (APOB, K14462): human APOB
- C-C motif chemokine 2 (CCL2, MCP1, K14624): human CCL2
- nuclear factor of activated T-cells, cytoplasmic 2 (NFATC2, NFAT1, K17332): human NFATC2
- nuclear factor of activated T-cells, cytoplasmic 3 (NFATC3, NFAT4, K17333): human NFATC3
- Rho-associated protein kinase 2 (ROCK2, K17388) [EC 2.7.11.39]: human ROCK2
- cytochrome P450 family 2 subfamily A6 (CYP2A6, K17683) [EC 1.14.14.-]: human CYP2A6, CYP2A7
- cytochrome P450 family 2 subfamily B6 (CYP2B6, K17709) [EC 1.14.14.-]: human CYP2B6
- cytochrome P450 family 2 subfamily C8 (CYP2C8, K17718) [EC 1.14.14.1]: human CYP2C8
- cytochrome P450 family 2 subfamily C9 (CYP2C9, K17719) [EC 1.14.14.51, 1.14.14.52, 1.14.14.53, 1.14.14.-]: human CYP2C9
- receptor for advanced glycosylation end products (AGER, RAGE, K19722): human AGER
- very low-density lipoprotein receptor (VLDLR, K20053): human VLDLR
- NADPH oxidase 2 (CYBB, NOX2, K21421) [EC 1.-.-.-]: human CYBB
- heat shock 70kDa protein 2 (HSPA2, K26598): human HSPA2

## Compounds
- Hydrogen peroxide (C00027)
- Calcium cation (C00076)
- Cholesterol (C00187)
- Lipopolysaccharide (C00338)
- Triacylglycerol (C00422)
- Superoxide (C00704)
- Phospholipid (C00865)
- D-myo-Inositol 1,4,5-trisphosphate (C01245)
- Cholesterol ester (C02530)
- Phosphatidylinositol-3,4,5-trisphosphate (C05981)
- [Protein]-N(epsilon)-(carboxymethyl)lysine (C21011)
- [Protein]-N(epsilon)-(carboxyethyl)lysine (C21012)
- [Protein]-pyrraline (C21013)
- [Protein]-pentosidine (C21014)

Name of this pathway: Lipid and atherosclerosis
KEGG reference pathway map05417
Class: Human Diseases > Cardiovascular disease

Atherosclerosis is a chronic inflammatory disease marked by a narrowing of the arteries from lipid-rich plaques present within the walls of arterial blood vessels. It represents the root cause of the majority of cardiovascular diseases (CVDs) and their complications, including conditions such as coronary artery disease, myocardial infarction and stroke.  An elevated level of low density lipoprotein (LDL) cholesterol constitutes a major risk factor for genesis of atherosclerosis. LDL can accumulate within the blood vessel wall and undergo modification by oxidation. Oxidized LDL (oxLDL) leads to endothelial dysfunction leading to expression of adhesion molecules and recruitment of monocyte in subendothelial space. The monocytes proliferate, differentiate into macrophages, and take up the lipoproteins, forming cholesterol-engorged "foam cells." With the time, the foam cells die, leaving a 'necrotic core' of crystalline cholesterol and cell debris. Smooth muscle cells proliferate and migrate into the region, laying down a protective cap over the lesion. Lectin-like oxidized low-density lipoprotein receptor-1 (LOX-1), which mediates the recognition and internalization of oxLDL, is involved in all of these events critical in the pathogenesis of atherosclerosis.

## Diseases
- Atherosclerosis (H02505)

## Related pathways
- Calcium signaling pathway (map04020)
- p53 signaling pathway (map04115)
- Protein processing in endoplasmic reticulum (map04141)
- PI3K-Akt signaling pathway (map04151)
- Apoptosis (map04210)
- Toll-like receptor signaling pathway (map04620)
- NOD-like receptor signaling pathway (map04621)
- TNF signaling pathway (map04668)
- Leukocyte transendothelial migration (map04670)
- Fat digestion and absorption (map04975)
- Cholesterol metabolism (map04979)
- Fluid shear stress and atherosclerosis (map05418)

## References
- Hopkins PN. Molecular biology of atherosclerosis. Physiol Rev 93:1317-542 (2013) doi:10.1152/physrev.00004.2012
- Weber C and Noels H. Atherosclerosis: current pathogenesis and therapeutic options. Nat Med 17:1410-22 (2011) doi:10.1038/nm.2538
- Tabas I et al. Recent insights into the cellular biology of atherosclerosis. J Cell Biol 209:13-22 (2015) doi:10.1083/jcb.201412052
- Tall AR and Yvan-Charvet L. Cholesterol, inflammation and innate immunity. Nat Rev Immunol 15:104-16 (2015) doi:10.1038/nri3793
- Kattoor AJ et al. LOX-1: Regulation, Signaling and Its Role in Atherosclerosis. Antioxidants (Basel) 8:218 (2019) doi:10.3390/antiox8070218
- Mehta JL and Li D. Identification, regulation and function of a novel lectin-like oxidized low-density lipoprotein receptor. J Am Coll Cardiol 39:1429-35 (2002) doi:10.1016/s0735-1097(02)01803-x
- Li D and Mehta JL. Intracellular signaling of LOX-1 in endothelial cell apoptosis. Circ Res 104:566-8 (2009) doi:10.1161/CIRCRESAHA.109.194209
- Lubrano V and Balzan S. LOX-1 and ROS, inseparable factors in the process of endothelial damage. Free Radic Res 48:841-8 (2014) doi:10.3109/10715762.2014.929122
- Xu S et al. LOX-1 in atherosclerosis: biological functions and pharmacological modifiers. Cell Mol Life Sci 70:2859-72 (2013) doi:10.1007/s00018-012-1194-z
- Mitra S et al. Oxidized LDL, LOX-1 and atherosclerosis. Cardiovasc Drugs Ther 25:419-29 (2011) doi:10.1007/s10557-011-6341-5
- Lu J et al. Oxidative stress and lectin-like ox-LDL-receptor LOX-1 in atherogenesis and tumorigenesis. Antioxid Redox Signal 15:2301-33 (2011) doi:10.1089/ars.2010.3792
- Ou HC et al. EGCG protects against oxidized LDL-induced endothelial dysfunction by inhibiting LOX-1-mediated signaling. J Appl Physiol (1985) 108:1745-56 (2010) doi:10.1152/japplphysiol.00879.2009
- Chen XP et al. Lectin-like oxidized low-density lipoprotein receptor-1, a new promising target for the therapy of atherosclerosis? Cardiovasc Drug Rev 25:146-61 (2007) doi:10.1111/j.1527-3466.2007.00009.x
- Mattaliano MD et al. ROCK2 associates with lectin-like oxidized LDL receptor-1 and mediates oxidized LDL-induced IL-8 production. Am J Physiol Cell Physiol 298:C1180-7 (2010) doi:10.1152/ajpcell.00483.2009
- Salvador B et al. Modulation of endothelial function by Toll like receptors. Pharmacol Res 108:46-56 (2016) doi:10.1016/j.phrs.2016.03.038
- Moore KJ et al. Macrophages in atherosclerosis: a dynamic balance. Nat Rev Immunol 13:709-21 (2013) doi:10.1038/nri3520
- Butoi E et al. Molecular and functional interactions among monocytes/macrophages and smooth muscle cells and their relevance for atherosclerosis. Crit Rev Eukaryot Gene Expr 24:341-55 (2014) doi:10.1615/critreveukaryotgeneexpr.2014012157
- Sheedy FJ and Moore KJ. IL-1 signaling in atherosclerosis: sibling rivalry. Nat Immunol 14:1030-2 (2013) doi:10.1038/ni.2711
- Moore KJ and Tabas I. Macrophages in the pathogenesis of atherosclerosis. Cell 145:341-55 (2011) doi:10.1016/j.cell.2011.04.005
- Gui T et al. Diverse roles of macrophages in atherosclerosis: from inflammatory biology to biomarker discovery. Mediators Inflamm 2012:693083 (2012) doi:10.1155/2012/693083
- Collot-Teixeira S et al. CD36 and macrophages in atherosclerosis. Cardiovasc Res 75:468-77 (2007) doi:10.1016/j.cardiores.2007.03.010
- Park YM et al. CD36 modulates migration of mouse and human macrophages in response to oxidized LDL and may contribute to macrophage trapping in the arterial intima. J Clin Invest 119:136-45 (2009) doi:10.1172/JCI35535
- Park YM. CD36, a scavenger receptor implicated in atherosclerosis. Exp Mol Med 46:e99 (2014) doi:10.1038/emm.2014.38
- Seimon TA et al. Atherogenic lipids and lipoproteins trigger CD36-TLR2-dependent apoptosis in macrophages undergoing endoplasmic reticulum stress. Cell Metab 12:467-82 (2010) doi:10.1016/j.cmet.2010.09.010
- Nimgulkar C et al. Combination of spices and herbal extract restores macrophage foam cell migration and abrogates the athero-inflammatory signalling cascade of atherogenesis. Vascul Pharmacol 72:53-63 (2015) doi:10.1016/j.vph.2015.02.014
- Canton J et al. Scavenger receptors in homeostasis and immunity. Nat Rev Immunol 13:621-34 (2013) doi:10.1038/nri3515
- Erridge C. The roles of Toll-like receptors in atherosclerosis. J Innate Immun 1:340-9 (2009) doi:10.1159/000191413
- Seneviratne AN et al. Toll-like receptors and macrophage activation in atherosclerosis. Clin Chim Acta 413:3-14 (2012) doi:10.1016/j.cca.2011.08.021
- Miller YI et al. Oxidation-specific epitopes are danger-associated molecular patterns recognized by pattern recognition receptors of innate immunity. Circ Res 108:235-48 (2011) doi:10.1161/CIRCRESAHA.110.223875
- Tabas I. The role of endoplasmic reticulum stress in the progression of atherosclerosis. Circ Res 107:839-50 (2010) doi:10.1161/CIRCRESAHA.110.224766
- Grootaert MOJ et al. Vascular smooth muscle cell death, autophagy and senescence in atherosclerosis. Cardiovasc Res 114:622-634 (2018) doi:10.1093/cvr/cvy007
- Lipskaia L et al. Phosphatidylinositol 3-kinase and calcium-activated transcription pathways are required for VLDL-induced smooth muscle cell proliferation. Circ Res 92:1115-22 (2003) doi:10.1161/01.RES.0000074880.25540.D0
- Cervantes Gracia K et al. CVD and Oxidative Stress. J Clin Med 6:E22 (2017) doi:10.3390/jcm6020022
- Hansson GK and Hermansson A. The immune system in atherosclerosis. Nat Immunol 12:204-12 (2011) doi:10.1038/ni.2001
- Roy H et al. Molecular genetics of atherosclerosis. Hum Genet 125:467-91 (2009) doi:10.1007/s00439-009-0654-5
- Lusis AJ et al. Genetic basis of atherosclerosis: part I: new genes and pathways. Circulation 110:1868-73 (2004) doi:10.1161/01.CIR.0000143041.58692.CC
- Lusis AJ et al. Genetics of atherosclerosis. Annu Rev Genomics Hum Genet 5:189-218 (2004) doi:10.1146/annurev.genom.5.061903.175930
- PubMed ids linked to this entry: 11985903, 12730091, 15451808, 15485348, 17442283, 17614937, 19065049, 19286611, 19301036, 20181930, 20203069, 20375591, 20884885, 21035758, 21252151, 21321594, 21338316, 21529710, 21884686, 21947818, 22064431, 22577254, 23124189, 23899566, 23928573, 23995626, 24048132, 24886290, 24903227, 25403963, 25614320, 25869517, 25869663, 27073018, 28230726, 29360955, 31336709
